Metals, Heavy
Homo sapiens, Comparative Toxicogenomics Database, MeSH D019216

Metals, Heavy results in decreased expression of mRNA:
- DAB2, GDF15, MAP2K6, VIM (PMID 12773770)

Metals, Heavy results in increased expression of mRNA:
- BMP4, CDKN2A, MT3 (PMID 12773770)

Metals, Heavy results in increased cleavage of protein:
- CASP3, CASP9, PARP1 (PMID 29115570)

Metals, Heavy affects the expression of mRNA:
- CAT, GPX1, VHL (PMID 39294077)

Metals, Heavy results in increased expression of protein:
- BAX (PMID 29115570)

Interactions in context:
- [Metals, Heavy results in increased abundance of Arsenic] which results in increased secretion of B2M protein (PMID 39357351)
- [Metals, Heavy results in increased abundance of Cadmium] which results in increased secretion of B2M protein (PMID 39357351)
- [Metals, Heavy results in increased abundance of Lead] which results in increased secretion of B2M protein (PMID 39357351)
- [Metals, Heavy results in increased abundance of Mercury] which results in increased secretion of B2M protein (PMID 39357351)
- Luteolin affects the reaction [Metals, Heavy results in increased expression of BAX protein] (PMID 29115570)
- Luteolin inhibits the reaction [Metals, Heavy results in increased cleavage of CASP3 protein] (PMID 29115570)
- Luteolin inhibits the reaction [Metals, Heavy results in increased cleavage of CASP9 protein] (PMID 29115570)
- [Metals, Heavy results in increased abundance of Arsenic] which results in increased secretion of CST3 protein (PMID 39357351)
- [Metals, Heavy results in increased abundance of Lead] which results in increased secretion of CST3 protein (PMID 39357351)
- [Metals, Heavy results in increased abundance of Mercury] which results in increased secretion of CST3 protein (PMID 39357351)
- Metals, Heavy affects the expression of and affects the secretion of GPX1 protein (PMID 39294077)
- [Metals, Heavy results in increased abundance of Arsenic] which results in increased expression of OR4S2 mRNA (PMID 29111618)
- Luteolin inhibits the reaction [Metals, Heavy results in increased cleavage of PARP1 protein] (PMID 29115570)
- [Metals, Heavy results in increased abundance of Arsenic] which results in increased expression of PGR mRNA (PMID 29111618)
- [Metals, Heavy results in increased abundance of Arsenic] which results in increased expression of PLCB1 mRNA (PMID 29111618)

Effects on cell and tissue processes:
- Luteolin inhibits the reaction [Metals, Heavy results in increased apoptotic process], in Hepatocytes, Cell Line (PMID 29115570)
- Metals, Heavy results in increased apoptotic process, in Hepatocytes, Cell Line (PMID 29115570)
- Luteolin inhibits the reaction [[Metals, Heavy affects ATP metabolic process] which results in decreased abundance of Adenosine Triphosphate], in Hepatocytes, Cell Line (PMID 29115570)
- Metals, Heavy affects ATP metabolic process, in Hepatocytes, Cell Line (PMID 29115570)
- [Metals, Heavy affects ATP metabolic process] which results in decreased abundance of Adenosine Triphosphate, in Hepatocytes, Cell Line (PMID 29115570)
- Luteolin inhibits the reaction [Metals, Heavy results in decreased cellular metabolic process], in Hepatocytes, Cell Line (PMID 29115570)
- Metals, Heavy results in decreased cellular metabolic process, in Hepatocytes, Cell Line (PMID 29115570)
- [[Metals, Heavy results in increased abundance of Cadmium] which results in decreased glutathione biosynthetic process] which results in decreased abundance of Glutathione, in Plasma (PMID 30359721)
- [[Metals, Heavy results in increased abundance of Chromium] which results in decreased glutathione biosynthetic process] which results in decreased abundance of Glutathione, in Plasma (PMID 30359721)
- [[Metals, Heavy results in increased abundance of Lead] which results in decreased glutathione biosynthetic process] which results in decreased abundance of Glutathione, in Plasma (PMID 30359721)
- [[Metals, Heavy results in increased abundance of Mercury] which results in decreased glutathione biosynthetic process] which results in decreased abundance of Glutathione, in Plasma (PMID 30359721)
- [Metals, Heavy results in increased abundance of Cadmium] which results in decreased glutathione transferase activity, in Plasma (PMID 30359721)
- [Metals, Heavy results in increased abundance of Chromium] which results in decreased glutathione transferase activity, in Plasma (PMID 30359721)
- [Metals, Heavy results in increased abundance of Lead] which results in decreased glutathione transferase activity, in Plasma (PMID 30359721)
- [Metals, Heavy results in increased abundance of Mercury] which results in decreased glutathione transferase activity, in Plasma (PMID 30359721)
- [Metals, Heavy results in increased abundance of Cesium] which results in increased head development, in Head (PMID 35490160)
- [Metals, Heavy results in increased abundance of Mercury] which results in decreased head development, in Head (PMID 35490160)
- [Metals, Heavy results in increased abundance of Rubidium] which results in increased head development, in Body Regions (PMID 35490160)
- [Metals, Heavy results in increased abundance of Selenium] which results in decreased head development, in Head (PMID 35490160)
- [Metals, Heavy results in increased abundance of Thallium] which results in increased head development, in Body Regions (PMID 35490160)
- Luteolin inhibits the reaction [[Metals, Heavy affects lipid oxidation] which results in increased abundance of Malondialdehyde], in Hepatocytes, Cell Line (PMID 29115570)
- Metals, Heavy affects lipid oxidation, in Hepatocytes, Cell Line (PMID 29115570)
- [Metals, Heavy affects lipid oxidation] which results in increased abundance of Malondialdehyde, in Hepatocytes, Cell Line (PMID 29115570)
- Luteolin inhibits the reaction [Metals, Heavy results in increased mitochondrial depolarization], in Hepatocytes, Cell Line, Mitochondria (PMID 29115570)
- Metals, Heavy results in increased mitochondrial depolarization, in Hepatocytes, Cell Line, Mitochondria (PMID 29115570)
- [Metals, Heavy results in increased abundance of Mercury] which results in increased negative regulation of developmental growth, in Body Regions (PMID 35490160)
- [Metals, Heavy results in increased abundance of Vanadium] which results in increased negative regulation of developmental growth, in Body Regions (PMID 35490160)
- [Metals, Heavy results in increased abundance of Cesium] which results in increased positive regulation of developmental growth, in Body Regions (PMID 35490160)
- [Metals, Heavy results in increased abundance of Rubidium] which results in increased positive regulation of developmental growth, in Body Regions (PMID 35490160)
- [Metals, Heavy results in increased abundance of Thallium] which results in increased positive regulation of developmental growth, in Body Regions (PMID 35490160)
- [Metals, Heavy results in increased abundance of [Cadmium co-treated with Lead co-treated with Mercury co-treated with Arsenic]] which results in increased positive regulation of glomerular filtration, in Kidney (PMID 31326826)
- Luteolin inhibits the reaction [[Metals, Heavy affects reactive oxygen species metabolic process] which results in increased abundance of Reactive Oxygen Species], in Hepatocytes, Cell Line, Intracellular Space (PMID 29115570)
- Metals, Heavy affects reactive oxygen species metabolic process, in Hepatocytes, Cell Line, Intracellular Space (PMID 29115570)
- [Metals, Heavy affects reactive oxygen species metabolic process] which results in increased abundance of Reactive Oxygen Species, in Hepatocytes, Cell Line, Intracellular Space (PMID 29115570)
- Luteolin affects the reaction [Metals, Heavy results in increased release of cytochrome c from mitochondria], in Hepatocytes, Cell Line, Mitochondria (PMID 29115570)
- Metals, Heavy results in increased release of cytochrome c from mitochondria, in Hepatocytes, Cell Line, Mitochondria (PMID 29115570)
